Organism: Homo sapiens

Regulation collected from pathway and interaction resources:
- PRKCA (Protein kinase C alpha type) inhibits (majority of sources) or activates [this gene product] [Adhesome, BEL-Large-Corpus, CA1, Cui2007, HINT, HPRD, HPRD-phos, NetworKIN, PhosphoNetworks, PhosphoPoint, PhosphoSite, Reactome, SIGNOR, Wang, iPTMnet, phosphoELM; PMID 15239673, 15316066, 1560845, 6957862, 11930178, 2473066, 8034575, 8557118, 17287340, 17322306, 17924679, 18212344, 18452278, 18491316, 18510355, 18578522, 18669648, 18707149, 18767875, 19413330, 19651622, 19664994, 19664995, 20058876, 20068231, 20166139, 11162562, 16116087, 1650359, 17081983, 17570479, 91317794, 17962038, 21762971, 15212693, 8422248]
- PKN1 (Serine/threonine-protein kinase N1) inhibits (majority of sources) or activates [this gene product] [HPRD, HPRD-phos, PhosphoPoint, PhosphoSite, RLIMS-P, SIGNOR, Wang, iPTMnet, phosphoELM; PMID 11930178, 17287340, 17322306, 18212344, 18578522, 18669648, 18707149, 18767875, 19413330, 19651622, 19664995, 20058876, 20068231, 20166139, 8557118, 11162562, 14963034, 15708490, 16116087, 17081983, 17114649, 91317794]
- PRKCB (Protein kinase C beta type) inhibits [this gene product] [HPRD, HPRD-phos, PhosphoPoint, PhosphoSite, SIGNOR, Wang, iPTMnet, phosphoELM; PMID 11930178, 17287340, 17322306, 18212344, 18578522, 18669648, 18707149, 18767875, 19413330, 19651622, 19664995, 20058876, 20068231, 20166139, 8557118, 7588787, 11162562, 16116087, 17081983, 91317794, 8422248]
- CALM1 (Calmodulin-1) inhibits [this gene product] [CA1, Cui2007, HINT, Wang; PMID 1560845, 2557349, 12577052]
- CALM2 (Calmodulin-2) inhibits [this gene product] [CA1, Cui2007, HPRD, Wang; PMID 1560845, 2557349, 12577052]
- ROCK1 (Rho-associated protein kinase 1) acts on [this gene product] [Adhesome, HPRD, PhosphoSite, iPTMnet, phosphoELM; PMID 15708490, 14963034, 8557118]
- CALM3 (Calmodulin-3) inhibits [this gene product] [CA1, Cui2007, Wang; PMID 1560845, 2557349]
- CDK2 (Cyclin-dependent kinase 2) acts on [this gene product] [HPRD, NetworKIN, PhosphoSite, Sparser, iPTMnet, phosphoELM; PMID 17570479, 23634231]
- MAPK1 (Mitogen-activated protein kinase 1) activates [this gene product] [Adhesome, CA1, Cui2007, PhosphoSite, REACH, Wang; PMID 9867858, 30225354]
- MAPK8 (Mitogen-activated protein kinase 8) acts on [this gene product] [PhosphoSite; PMID 27557632, 34635772]
- CAPN1 (Calpain-1 catalytic subunit) inhibits [this gene product] [Adhesome, Wang; PMID 15239673]
- MAPK3 (Mitogen-activated protein kinase 3) acts on [this gene product] [PhosphoSite, REACH; PMID 30225354]
- PRKCD (Protein kinase C delta type) inhibits [this gene product] [HPRD, KEGG, PhosphoSite, SIGNOR, phosphoELM; PMID 8422248]
- PRKCE (Protein kinase C epsilon type) acts on [this gene product] [HPRD, PhosphoSite, REACH, phosphoELM; PMID 19168130]
- Signalling regulators without a cited paper, each inhibits [this gene product]: CAPN2, NPPA [Wang]
- Signalling regulators without a cited paper, each acts on [this gene product]: MAPK9 [PhosphoSite]; PRKACA [iPTMnet]; PRKCG [HPRD, PhosphoSite, phosphoELM]
- Signalling regulators without a cited paper, each activates [this gene product]: PRKCQ, PRKD1, SUCLA2, TGFB1, TRH [Wang]
- AR (Androgen receptor) regulates transcription of [this gene product] [HTRIdb; PMID 20610535]
- CUX1 (Homeobox protein cut-like 1) induces transcription of [this gene product] [Pavlidis2021; PMID 19635798]
- CUX1 (Protein CASP) induces transcription of [this gene product] [Pavlidis2021; PMID 19635798]
- FOXP3 (Forkhead box protein P3) regulates transcription of [this gene product] [HTRIdb; PMID 20554955]
- hsa-miR-188 targets the mRNA of [this gene product] [miRTarBase; PMID 37199297]
- hsa-miR-21 targets the mRNA of [this gene product] [miR2Disease, miRTarBase, miRecords; PMID 19302977]
- hsa-miR-23b-3p targets the mRNA of [this gene product] [miRTarBase; PMID 24985346]
- Phosphorylation at Ser26 by CDK2 [HPRD, PhosphoSite, Sparser, phosphoELM; PMID 23634231]
- Phosphorylation at Ser27 by PRKCA [HPRD, KEA, PhosphoSite, phosphoELM; PMID 17287340, 17322306, 17924679, 18452278, 18491316, 18578522, 18669648, 18767875, 19413330, 19651622, 19664995, 20068231, 17081983, 8034575]; CDK2 [HPRD, PhosphoSite, phosphoELM]
- Phosphorylation at Ser46 by PRKCA [HPRD, KEA, PhosphoSite, SIGNOR, phosphoELM; PMID 18510355, 18669648, 19413330, 19651622, 19664994, 20068231, 8034575, 17081983]; MAPK3 [PhosphoSite, REACH; PMID 30225354]; MAPK1 [PhosphoSite, REACH; PMID 30225354]; MAPK9 [PhosphoSite]; MAPK8 [PhosphoSite]
- Phosphorylation at Ser81 by PRKCA [HPRD, KEA, PhosphoSite, SIGNOR, phosphoELM; PMID 18452278, 18669648, 19413330, 19651622, 19664994, 20068231, 8034575]
- Phosphorylation at Ser101 by PRKCA [HPRD, KEA, PhosphoSite, SIGNOR, phosphoELM; PMID 17322306, 18452278, 18510355, 18578522, 18669648, 18707149, 18767875, 19413330, 19651622, 19664994, 19664995, 20068231, 17081983, 8034575]
- Phosphorylation at Ser118 by PRKCA [HPRD, KEA, PhosphoSite, SIGNOR, phosphoELM; PMID 18452278, 18669648, 18707149, 19413330, 19664995, 20068231, 20166139, 8034575]; CDK2 [HPRD, PhosphoSite, phosphoELM]
- Phosphorylation at Ser131 by CDK2 [HPRD, PhosphoSite]
- Phosphorylation at Ser132 by CDK2 [HPRD, PhosphoSite]
- Phosphorylation at Thr133 by CDK2 [PhosphoSite]
- Phosphorylation at Ser134 by CDK2 [HPRD, PhosphoSite]
- Phosphorylation at Ser135 by CDK2 [HPRD, PhosphoSite, phosphoELM]
- Phosphorylation at Ser147 by CDK2 [HPRD, PhosphoSite, phosphoELM]
- Phosphorylation at Thr150 by CDK2 [HPRD, PhosphoSite, phosphoELM]
- Phosphorylation at Ser159 by PRKCA [HPRD, KEA, PhosphoNetworks, PhosphoSite, Reactome, SIGNOR, phosphoELM; PMID 11930178, 18767875, 20068231, 8557118, 11162562, 16116087, 1650359, 17081983, 17570479, 91317794, 1560845, 8422248]; PRKCB [HPRD, KEA, PhosphoSite, SIGNOR, phosphoELM; PMID 11930178, 18767875, 20068231, 8557118, 11162562, 16116087, 17081983, 91317794, 8422248]; PKN1 [HPRD, KEA, PhosphoSite, SIGNOR, phosphoELM; PMID 11930178, 18767875, 20068231, 8557118, 11162562, 16116087, 17081983, 91317794]; PRKCD [HPRD, PhosphoSite, SIGNOR, phosphoELM; PMID 8422248]; PRKCE [HPRD, PhosphoSite, REACH, phosphoELM; PMID 19168130]; PRKACA [PhosphoSite]; ROCK1 [HPRD, PhosphoSite, phosphoELM]; PRKCG [HPRD, PhosphoSite, phosphoELM]
- Phosphorylation at Ser163 by PRKCA [BEL-Large-Corpus, HPRD, KEA, PhosphoSite, Reactome, SIGNOR, phosphoELM; PMID 11930178, 17287340, 18669648, 20068231, 8557118, 16116087, 1650359, 17081983, 91317794, 15212693, 1560845, 8422248]; PRKCB [HPRD, KEA, PhosphoSite, SIGNOR, phosphoELM; PMID 11930178, 17287340, 18669648, 20068231, 8557118, 16116087, 17081983, 91317794, 8422248]; PKN1 [HPRD, KEA, PhosphoSite, RLIMS-P, SIGNOR, phosphoELM; PMID 11930178, 17287340, 18669648, 20068231, 8557118, 16116087, 17081983, 17114649, 91317794]; PRKCD [HPRD, PhosphoSite, SIGNOR, phosphoELM; PMID 8422248]; PRKCE [HPRD, PhosphoSite, REACH, phosphoELM; PMID 19168130]; PRKCG [HPRD, PhosphoSite, phosphoELM]
- Phosphorylation at Ser167 by PRKCA [HPRD, KEA, PhosphoSite, Reactome, phosphoELM; PMID 17287340, 17924679, 18212344, 18669648, 18767875, 19413330, 19651622, 20068231, 2473066, 17081983, 91317794]; PRKCB [HPRD, PhosphoSite, phosphoELM]; PRKCD [HPRD, PhosphoSite, phosphoELM]; PRKCG [HPRD, PhosphoSite, phosphoELM]; PRKCE [HPRD, PhosphoSite, phosphoELM]
- Phosphorylation at Ser170 by PRKCA [HPRD, KEA, PhosphoNetworks, PhosphoSite, Reactome, SIGNOR, phosphoELM; PMID 17287340, 17322306, 18212344, 18578522, 18669648, 18707149, 18767875, 19413330, 19651622, 19664995, 20058876, 20068231, 20166139, 11930178, 17081983, 8557118, 91317794, 1560845, 8422248]; PRKCB [HPRD, KEA, PhosphoSite, SIGNOR, phosphoELM; PMID 17287340, 17322306, 18212344, 18578522, 18669648, 18707149, 18767875, 19413330, 19651622, 19664995, 20058876, 20068231, 20166139, 11930178, 17081983, 8557118, 91317794, 8422248]; PKN1 [HPRD, KEA, PhosphoSite, SIGNOR, phosphoELM; PMID 17287340, 17322306, 18212344, 18578522, 18669648, 18707149, 18767875, 19413330, 19651622, 19664995, 20058876, 20068231, 20166139, 11930178, 17081983, 8557118, 91317794]; PRKCD [HPRD, PhosphoSite, SIGNOR, phosphoELM; PMID 8422248]; PRKCG [HPRD, PhosphoSite, phosphoELM]; PRKCE [HPRD, PhosphoSite, phosphoELM]

Intercellular roles and location: intracellular, intracellular intercellular related, plasma membrane
NetPath pathways: Brain-derived neurotrophic factor (BDNF); T Cell Receptor (TCR)

Target: MARCKS
Identifier: P29966
Protein name: Myristoylated alanine-rich C-kinase substrate